A tailoring enzyme of natural product biosynthesis.

Cofactors: Mg
Forward O-prenyltransferase active on cyclic peptides

Reaction 1: prenylation. Forward O-prenylation of threonine residue of precursor peptide to yield tolypamide in Tolypothrix sp. PCC 7601
  CC1NC(=O)C(C(C)O)NC(=O)C2CSC(=N2)C(Cc2ccc(O)cc2)NC(=O)C2CSC(=N2)C2CCCN2C1=O => CC(C)=CCOC(C)C1NC(=O)C2CSC(=N2)C(Cc2ccc(O)cc2)NC(=O)C2CSC(=N2)C2CCCN2C(=O)C(C)NC1=O (Forward O-prenylation on threonine residue of tolypamide precursor (cyclic TAPC*YC*))
  reaction SMARTS: [#7:1]1-[#6:5](-[#6:8](-[#7:10]2-[#6:11]-[#6:12]-[#6:13]-[#6:14]-2-[#6:15]2-[#16:16]-[#6:17]-[#6:18](-[#6:20](=[#8:22])-[#7:21]-[#6:23](-[#6:25]-[#6:26]3:[#6:30]:[#6:31]:[#6:29](-[#8:41]):[#6:27]:[#6:28]:3)-[#6:24]3-[#16:32]-[#6:33]-[#6:34](-[#6:36](=[#8:37])-[#7:6]-[#6:3](-[#6:38](-[#8:40])-[#6:39])-[#6:2]-1=[#8:4])-[#7:35]=3)-[#7:19]=2)=[#8:9])-[#6:7]>>[#7:1]1-[#6:5](-[#6:8](-[#7:10]2-[#6:11]-[#6:12]-[#6:13]-[#6:14]-2-[#6:15]2-[#16:16]-[#6:17]-[#6:18](-[#6:20](=[#8:22])-[#7:21]-[#6:23](-[#6:25]-[#6:26]3:[#6:28]:[#6:27]:[#6:29](-[#8:41]):[#6:31]:[#6:30]:3)-[#6:24]3-[#16:32]-[#6:33]-[#6:34](-[#6:36](=[#8:37])-[#7:6]-[#6:3](-[#6:38](-[#8:40]-[#6:27]-[#6:28]=[#6:26](-[#6:30])-[#6:25])-[#6:39])-[#6:2]-1=[#8:4])-[#7:35]=3)-[#7:19]=2)=[#8:9])-[#6:7]
  evidence: Heterologous expression, Inference from genomic data and chemical structure, In vitro assay; doi:10.1002/anie.202015975

References: doi:10.1002/anie.202015975

The enzyme is TolF, O-prenyltransferase (MITE MITE0000241; uniprot UPI0005EABF2F, genpept EKE97727.1).